Enolase (gene ENO, UniProt Q89Z05, HMDBP13166); also called 2-phospho-D-glycerate hydro-lyase, 2-phosphoglycerate dehydratase

Organism: Bacteroides thetaiotaomicron VPI-5482
EC: 4.2.1.11
Specific function: Catalyzes the reversible conversion of 2-phosphoglycerate into phosphoenolpyruvate. It is essential for the degradation of carbohydrates via glycolysis.
Domains: Enolase_C (PF00113), Enolase_N (PF03952)

Pathways:
Biosynthesis of amino acids (map01230); Biosynthesis of secondary metabolites (map01110); Carbon metabolism (map01200); glycolysis; Glycolysis / Gluconeogenesis (map00010); Methane metabolism (map00680); Microbial metabolism in diverse environments (map01120); RNA degradation (map03018)

Gene Ontology:
Biological process: regulation of vacuole fusion, non-autophagic; glycolysis
Cellular component: cell surface; extracellular region; phosphopyruvate hydratase complex
Molecular function: magnesium ion binding; phosphopyruvate hydratase activity

References:
PMID 12663928